Feist2007_EcMetabol_flux2 (BioModels MODEL3023641273): Transport  Outer Membrane Porin (part 1 of 2)
Organism: Escherichia coli
247 reactions and 4 genes.

1. R Propane 1 2 diol transport via diffusion extracellular to periplasm (12PPDRtex)
   R Propane 1 2 diol [extra_organism] <=> R Propane 1 2 diol [periplasm]
   Genes: phoE or ompF or ompN or ompC

2. S Propane 1 2 diol transport via diffusion extracellular to periplasm (12PPDStex)
   S Propane 1 2 diol [extra_organism] <=> S Propane 1 2 diol [periplasm]
   Genes: phoE or ompF or ompN or ompC

3. 23cAMP transport via diffusion extracellular to periplasm (23CAMPtex)
   2 3 Cyclic AMP [extra_organism] <=> 2 3 Cyclic AMP [periplasm]
   Genes: phoE or ompF or ompN or ompC

4. 23cCMP transport via diffusion extracellular to periplasm (23CCMPtex)
   2 3 Cyclic CMP [extra_organism] <=> 2 3 Cyclic CMP [periplasm]
   Genes: phoE or ompF or ompN or ompC

5. 23cGMP transport via diffusion extracellular to periplasm (23CGMPtex)
   2 3 Cyclic GMP [extra_organism] <=> 2 3 Cyclic GMP [periplasm]
   Genes: phoE or ompF or ompN or ompC

6. 23cUMP transport via diffusion extracellular to periplasm (23CUMPtex)
   2 3 Cyclic UMP [extra_organism] <=> 2 3 Cyclic UMP [periplasm]
   Genes: phoE or ompF or ompN or ompC

7. 2 3 diaminopropionate transport via diffusion (23DAPPAtex)
   2 3 diaminopropionate [extra_organism] <=> 2 3 diaminopropionate [periplasm]
   Genes: phoE or ompF or ompN or ompC

8. meso 2 6 Diaminoheptanedioate transport via diffusion extracellular to periplasm (26DAHtex)
   meso 2 6 Diaminoheptanedioate [extra_organism] <=> meso 2 6 Diaminoheptanedioate [periplasm]
   Genes: phoE or ompF or ompN or ompC

9. dihydroxyphenylacetaldehyde transport via diffusion extracellular to periplasm (34dhpactex)
   3 4 Dihydroxyphenylacetaldehyde [extra_organism] <=> 3 4 Dihydroxyphenylacetaldehyde [periplasm]
   Genes: phoE or ompF or ompN or ompC

10. 3AMP transport via diffusion extracellular to periplasm (3AMPtex)
   3 AMP [extra_organism] <=> 3 AMP [periplasm]
   Genes: phoE or ompF or ompN or ompC

11. 3CMP transport via diffusion extracellular to periplasm (3CMPtex)
   3 cmp [extra_organism] <=> 3 cmp [periplasm]
   Genes: phoE or ompF or ompN or ompC

12. 3GMP transport via diffusion extracellular to periplasm (3GMPtex)
   3 GMP [extra_organism] <=> 3 GMP [periplasm]
   Genes: phoE or ompN or ompC or ompF

13. LalaDgluMdap tripeptide transport via diffusion extracellular to periplasm (3PEPTtex)
   L alanine D glutamate meso 2 6 diaminoheptanedioate [extra_organism] <=> L alanine D glutamate meso 2 6 diaminoheptanedioate [periplasm]
   Genes: phoE or ompF or ompN or ompC

14. 3UMP transport via diffusion extracellular to periplasm (3UMPtex)
   3 UMP [extra_organism] <=> 3 UMP [periplasm]
   Genes: phoE or ompF or ompN or ompC

15. 4 hydroxyphenylacetaldehyde transport via diffusion extracellular to periplasm (4HOXPACDtex)
   4 Hydroxyphenylacetaldehyde [extra_organism] <=> 4 Hydroxyphenylacetaldehyde [periplasm]
   Genes: phoE or ompF or ompN or ompC

16. LalaDgluMdapDala pentapeptide transport via diffusion extracellular to periplasm (4PEPTtex)
   L alanine D glutamate meso 2 6 diaminoheptanedioate D alanine [extra_organism] <=> L alanine D glutamate meso 2 6 diaminoheptanedioate D alanine [periplasm]
   Genes: phoE or ompF or ompN or ompC

17. 5 Dehydro D gluconate transport via diffusion extracellular to periplasm (5DGLCNtex)
   5 Dehydro D gluconate [extra_organism] <=> 5 Dehydro D gluconate [periplasm]
   Genes: phoE or ompN or ompF or ompC

18. 4 aminobutyrate transport via diffusion extracellular to periplasm (ABUTtex)
   4 Aminobutanoate [extra_organism] <=> 4 Aminobutanoate [periplasm]
   Genes: phoE or ompF or ompN or ompC

19. acetoacetate transport via diffusion extracellular to periplasm (ACACtex)
   Acetoacetate [extra_organism] <=> Acetoacetate [periplasm]
   Genes: phoE or ompF or ompN or ompC

20. acetaldehyde transport via diffusion extracellular to periplasm (ACALDtex)
   Acetaldehyde [extra_organism] <=> Acetaldehyde [periplasm]
   Genes: phoE or ompF or ompN or ompC

21. N acetyl D galactosamine 1 phosphate transport via diffusion extracellular to periplasm (ACGAL1Ptex)
   N Acetyl D galactosamine 1 phosphate [extra_organism] <=> N Acetyl D galactosamine 1 phosphate [periplasm]
   Genes: phoE or ompF or ompN or ompC

22. N acetyl D galactosamine transport via diffusion extracellular to periplasm (ACGALtex)
   N Acetyl D galactosamine [extra_organism] <=> N Acetyl D galactosamine [periplasm]
   Genes: phoE or ompF or ompN or ompC

23. N acetyl D glucosamine 1 phosphate transport via diffusion extracellular to periplasm (ACGAM1Ptex)
   N Acetyl D glucosamine 1 phosphate [extra_organism] <=> N Acetyl D glucosamine 1 phosphate [periplasm]
   Genes: phoE or ompF or ompN or ompC

24. N Acetyl D glucosamine transport via diffusion extracellular to periplasm (ACGAtex)
   N Acetyl D glucosamine [extra_organism] <=> N Acetyl D glucosamine [periplasm]
   Genes: phoE or ompF or ompN or ompC

25. N acetyl D mannosamine transport via diffusion extracellular to periplasm (ACMANAtex)
   N Acetyl D mannosamine [extra_organism] <=> N Acetyl D mannosamine [periplasm]
   Genes: ompC or phoE or ompF or ompN

26. N acetylmuramate transport via diffusion extracellular to periplasm (ACMUMtex)
   N Acetylmuramate [extra_organism] => N Acetylmuramate [periplasm]
   Genes: phoE or ompF or ompN or ompC

27. O Acetyl L serine transport via diffusion extracellular to periplasm (ACSERtex)
   O Acetyl L serine [extra_organism] <=> O Acetyl L serine [periplasm]
   Genes: phoE or ompF or ompN or ompC

28. Acetate transport via diffusion extracellular to periplasm (ACtex)
   Acetate [extra_organism] <=> Acetate [periplasm]
   Genes: phoE or ompF or ompN or ompC

29. adenine transport via diffusion extracellular to periplasm (ADEtex)
   Adenine [extra_organism] <=> Adenine [periplasm]
   Genes: phoE or ompF or ompN or ompC

30. agmatine transport via diffusion extracellular to periplasm (AGMtex)
   Agmatine [extra_organism] <=> Agmatine [periplasm]
   Genes: phoE or ompF or ompN or ompC

31. alpha ketoglutarate transport via diffusion extracellular to periplasm (AKGtex)
   2 Oxoglutarate [extra_organism] <=> 2 Oxoglutarate [periplasm]
   Genes: phoE or ompF or ompN or ompC

32. D alanyl D alanine DalaDala transport via diffusion extracellular to periplasm (ALAALAtex)
   D Alanyl D alanine [extra_organism] <=> D Alanyl D alanine [periplasm]
   Genes: phoE or ompF or ompN or ompC

33. L alanine transport via diffusion extracellular to periplasm (ALAtex)
   L Alanine [extra_organism] <=> L Alanine [periplasm]
   Genes: phoE or ompF or ompN or ompC

34. allantoin transport via diffusion extracellular to periplasm (ALLTNtex)
   Allantoin [extra_organism] <=> Allantoin [periplasm]
   Genes: phoE or ompF or ompN or ompC

35. Allose transport via diffusion extracellular to periplasm (ALLtex)
   D Allose [extra_organism] <=> D Allose [periplasm]
   Genes: phoE or ompF or ompN or ompC

36. AMP transport via diffusion extracellular to periplasm (AMPtex)
   AMP [extra_organism] <=> AMP [periplasm]
   Genes: ompF or ompN or ompC or phoE

37. GlcNAc anhMurNAc transport via diffusion extracellular to periplasm (ANHGMtex)
   N Acetyl D glucosamine anhydrous N Acetylmuramic acid [extra_organism] <=> N Acetyl D glucosamine anhydrous N Acetylmuramic acid [periplasm]
   Genes: phoE or ompF or ompN or ompC

38. L arabinose transport via diffusion extracellular to periplasm (ARBtex)
   L Arabinose [extra_organism] <=> L Arabinose [periplasm]
   Genes: phoE or ompF or ompN or ompC

39. L arginine transport via diffusion extracellular to periplasm (ARGtex)
   L Arginine [extra_organism] <=> L Arginine [periplasm]
   Genes: phoE or ompF or ompN or ompC

40. L ascorbate transport via diffusion extracellular to periplasm (ASCBtex)
   L Ascorbate [extra_organism] <=> L Ascorbate [periplasm]
   Genes: phoE or ompF or ompN or ompC

41. L asparagine transport via diffusion extracellular to periplasm (ASNtex)
   L Asparagine [extra_organism] <=> L Asparagine [periplasm]
   Genes: phoE or ompF or ompN or ompC

42. arsenite transport via diffusion extracellular to periplasm (ASO3tex)
   arsenite [extra_organism] <=> arsenite [periplasm]
   Genes: phoE or ompF or ompN or ompC

43. L aspartate transport via diffusion extracellular to periplasm (ASPtex)
   L Aspartate [extra_organism] <=> L Aspartate [periplasm]
   Genes: phoE or ompF or ompN or ompC

44. beta alanine transport via diffusion extracellular to periplasm (BALAtex)
   beta Alanine [extra_organism] <=> beta Alanine [periplasm]
   Genes: phoE or ompF or ompN or ompC

45. butanesulfonate transport via diffusion extracellular to periplasm (BUTSO3tex)
   butanesulfonate [extra_organism] <=> butanesulfonate [periplasm]
   Genes: phoE or ompF or ompN or ompC

46. Butyrate transport via diffusion extracellular to periplasm (BUTtex)
   Butyrate n C40 [extra_organism] <=> Butyrate n C40 [periplasm]
   Genes: phoE or ompF or ompN or ompC

47. calcium Ca2 transport via diffusion extracellular to periplasm (CA2tex), EC 3.6.3.8
   Calcium [extra_organism] <=> Calcium [periplasm]
   Genes: phoE or ompF or ompN or ompC

48. cadmium Cd2 transport via diffusion extracellular to periplasm (CD2tex)
   Cadmium [extra_organism] <=> Cadmium [periplasm]
   Genes: phoE or ompF or ompN or ompC

49. L Cysteinylglycine transport via diffusion extracellular to periplasm (CGLYtex)
   Cys Gly [extra_organism] <=> Cys Gly [periplasm]
   Genes: phoE or ompF or ompN or ompC

50. choline transport via diffusion extracellular to periplasm (CHLtex)
   Choline [extra_organism] <=> Choline [periplasm]
   Genes: phoE or ompF or ompN or ompC

51. citrate transport via diffusion extracellular to periplasm (CITtex)
   Citrate [extra_organism] <=> Citrate [periplasm]
   Genes: phoE or ompF or ompN or ompC

52. chloride Cl 1 transport via diffusion extracellular to periplasm (CLtex)
   Chloride [extra_organism] <=> Chloride [periplasm]
   Genes: phoE or ompF or ompN or ompC

53. CMP transport via diffusion extracellular to periplasm (CMPtex)
   CMP [extra_organism] <=> CMP [periplasm]
   Genes: phoE or ompF or ompN or ompC

54. CO2 transport via diffusion extracellular to periplasm (CO2tex)
   CO2 [extra_organism] <=> CO2 [periplasm]
   Genes: phoE or ompF or ompN or ompC

55. cobalt Co2 transport via diffusion extracellular to periplasm (COBALT2tex)
   Co2 [extra_organism] <=> Co2 [periplasm]
   Genes: phoE or ompF or ompN or ompC

56. L carnitine transport via diffusion extracellular to periplasm (CRNtex)
   L Carnitine [extra_organism] <=> L Carnitine [periplasm]
   Genes: phoE or ompF or ompN or ompC

57. cytosine transport via diffusion extracellular to periplasm (CSNtex)
   Cytosine [extra_organism] <=> Cytosine [periplasm]
   Genes: phoE or ompF or ompN or ompC

58. copper Cu2 transport via diffusion extracellular to periplasm (CU2tex)
   Cu2 [extra_organism] <=> Cu2 [periplasm]
   Genes: ompC or phoE or ompF or ompN

59. copper Cu1 transport via diffusion extracellular to periplasm (CUtex)
   Cu [extra_organism] <=> Cu [periplasm]
   Genes: phoE or ompF or ompN or ompC

60. Cyanide transport via diffusion extracellular to periplasm (CYANtex)
   Hydrogen cyanide CHN [extra_organism] <=> Hydrogen cyanide CHN [periplasm]
   Genes: phoE or ompF or ompN or ompC

61. Cyanate transport via diffusion extracellular to periplasm (CYNTtex)
   Cyanate CNO [extra_organism] <=> Cyanate CNO [periplasm]
   Genes: phoE or ompF or ompN or ompC

62. D cysteine transport via diffusion extracellular to periplasm (CYSDtex)
   D Cysteine [extra_organism] <=> D Cysteine [periplasm]
   Genes: phoE or ompF or ompN or ompC

63. L cysteine transport via diffusion extracellular to periplasm (CYStex)
   L Cysteine [extra_organism] <=> L Cysteine [periplasm]
   Genes: phoE or ompF or ompN or ompC

64. cytidine transport via diffusion extracellular to periplasm (CYTDtex)
   Cytidine [extra_organism] <=> Cytidine [periplasm]
   Genes: phoE or ompF or ompN or ompC

65. D Alanine transport via diffusion extracellular to periplasm (DALAtex)
   D Alanine [extra_organism] <=> D Alanine [periplasm]
   Genes: phoE or ompF or ompN or ompC

66. dAMP transport via diffusion extracellular to periplasm (DAMPtex)
   dAMP [extra_organism] <=> dAMP [periplasm]
   Genes: phoE or ompF or ompN or ompC

67. 1 5 Diaminopentane transport via diffusion extracellular to periplasm (DAPtex)
   1 5 Diaminopentane [extra_organism] <=> 1 5 Diaminopentane [periplasm]
   Genes: phoE or ompF or ompN or ompC

68. Decanoate transport via diffusion extracellular to periplasm (DCAtex)
   Decanoate n C100 [extra_organism] <=> Decanoate n C100 [periplasm]
   Genes: phoE or ompF or ompN or ompC

69. dCMP transport via diffusion extracellular to periplasm (DCMPtex)
   dCMP [extra_organism] <=> dCMP [periplasm]
   Genes: phoE or ompF or ompN or ompC

70. 2 dehydro 3 deoxy D gluconate transport via diffusion extracellular to periplasm (DDGLCNtex)
   2 Dehydro 3 deoxy D gluconate [extra_organism] <=> 2 Dehydro 3 deoxy D gluconate [periplasm]
   Genes: phoE or ompF or ompN or ompC

71. dGMP transport via diffusion extracellular to periplasm (DGMPtex)
   dGMP [extra_organism] <=> dGMP [periplasm]
   Genes: phoE or ompF or ompN or ompC

72. deoxyguanosine transport via diffusion extracellular to periplasm (DGSNtex)
   Deoxyguanosine [extra_organism] <=> Deoxyguanosine [periplasm]
   Genes: phoE or ompF or ompN or ompC

73. Dihydroxyacetone transport via diffusion extracellular to periplasm (DHAtex)
   Dihydroxyacetone [extra_organism] <=> Dihydroxyacetone [periplasm]
   Genes: phoE or ompF or ompN or ompC

74. dIMP transport via diffusion extracellular to periplasm (DIMPtex)
   dIMP [extra_organism] <=> dIMP [periplasm]
   Genes: phoE or ompF or ompN or ompC

75. deoxyinosine transport via diffusion extracellular to periplasm (DINStex)
   Deoxyinosine [extra_organism] <=> Deoxyinosine [periplasm]
   Genes: phoE or ompF or ompN or ompC

76. Dimethyl sulfoxide transport via diffusion extracellular to periplasm (DMSOtex)
   Dimethyl sulfoxide [extra_organism] <=> Dimethyl sulfoxide [periplasm]
   Genes: phoE or ompF or ompN or ompC

77. Dimethyl sulfide transport via diffusion extracellular to periplasm (DMStex)
   Dimethyl sulfide [extra_organism] <=> Dimethyl sulfide [periplasm]
   Genes: phoE or ompF or ompN or ompC

78. dopamine transport via diffusion extracellular to periplasm (DOPAtex)
   Dopamine [extra_organism] <=> Dopamine [periplasm]
   Genes: phoE or ompF or ompN or ompC

79. D serine transport via diffusion extracellular to periplasm (DSERtex)
   D Serine [extra_organism] <=> D Serine [periplasm]
   Genes: phoE or ompF or ompN or ompC

80. dTMP transport via diffusion extracellular to periplasm (DTMPtex)
   dTMP [extra_organism] <=> dTMP [periplasm]
   Genes: phoE or ompF or ompN or ompC

81. dUMP transport via diffusion extracellular to periplasm (DUMPtex)
   dUMP [extra_organism] <=> dUMP [periplasm]
   Genes: phoE or ompF or ompN or ompC

82. D lactate transport via diffusion extracellular to periplasm (D_LACtex)
   D Lactate [extra_organism] <=> D Lactate [periplasm]
   Genes: phoE or ompF or ompN or ompC

83. ethanolamine transport via diffusion extracellular (ETHAtex)
   Ethanolamine [extra_organism] <=> Ethanolamine [periplasm]
   Genes: phoE or ompF or ompN or ompC

84. ethanesulfonate transport via diffusion extracellular to periplasm (ETHSO3tex)
   ethanesulfonate [extra_organism] <=> ethanesulfonate [periplasm]
   Genes: phoE or ompF or ompN or ompC

85. ethanol transport via diffusion extracellular to periplasm (ETOHtex)
   Ethanol [extra_organism] <=> Ethanol [periplasm]
   Genes: phoE or ompF or ompN or ompC

86. fructose 6 phosphate transport via diffusion extracellular to periplasm (F6Ptex)
   D Fructose 6 phosphate [extra_organism] <=> D Fructose 6 phosphate [periplasm]
   Genes: phoE or ompF or ompN or ompC

87. formaldehyde transport via diffusion extracellular to periplasm (FALDtex)
   Formaldehyde [extra_organism] <=> Formaldehyde [periplasm]
   Genes: phoE or ompF or ompN or ompC

88. iron II transport via diffusion extracellular to periplasm (FE2tex)
   Fe2 [extra_organism] <=> Fe2 [periplasm]
   Genes: phoE or ompF or ompN or ompC

89. iron III transport via diffusion extracellular to periplasm (FE3tex)
   Fe3 [extra_organism] <=> Fe3 [periplasm]
   Genes: phoE or ompF or ompN or ompC

90. formate transport via diffusion extracellular to periplasm (FORtex)
   Formate [extra_organism] <=> Formate [periplasm]
   Genes: phoE or ompF or ompN or ompC

91. fructoselysine transporter via diffusion extracellular (FRULYStex)
   fructoselysine [extra_organism] <=> fructoselysine [periplasm]
   Genes: phoE or ompF or ompN or ompC

92. D fructuronate transport via diffusion extracellular (FRUURtex)
   D Fructuronate [extra_organism] <=> D Fructuronate [periplasm]
   Genes: phoE or ompF or ompN or ompC

93. D fructose transport via diffusion extracellular to periplasm (FRUtex)
   D Fructose [extra_organism] <=> D Fructose [periplasm]
   Genes: phoE or ompF or ompN or ompC

94. L fucose transport via diffusion extracellular to periplasm (FUCtex)
   L Fucose [extra_organism] <=> L Fucose [periplasm]
   Genes: phoE or ompF or ompN or ompC

95. Fumarate transport via diffusion extracellular to periplasm (FUMtex)
   Fumarate [extra_organism] <=> Fumarate [periplasm]
   Genes: phoE or ompF or ompN or ompC

96. D glucose 1 phosphate transport via diffusion (G1Ptex)
   D Glucose 1 phosphate [extra_organism] <=> D Glucose 1 phosphate [periplasm]
   Genes: phoE or ompF or ompN or ompC

97. glycero 3 phosphocholine transport via diffusion extracellular to periplasm (G3PCtex)
   sn Glycero 3 phosphocholine [extra_organism] <=> sn Glycero 3 phosphocholine [periplasm]
   Genes: phoE or ompF or ompN or ompC

98. glycero 3 phosphoethanolamine transport via diffusion extracellular to periplasm (G3PEtex)
   sn Glycero 3 phosphoethanolamine [extra_organism] <=> sn Glycero 3 phosphoethanolamine [periplasm]
   Genes: phoE or ompF or ompN or ompC

99. glycerophoglycerol transport via diffusion extracellular to periplasm (G3PGtex)
   Glycerophosphoglycerol [extra_organism] <=> Glycerophosphoglycerol [periplasm]
   Genes: phoE or ompF or ompN or ompC

100. glycero 3 phospho 1 inositol transport via diffusion extracellular to periplasm (G3PItex)
   sn Glycero 3 phospho 1 inositol [extra_organism] <=> sn Glycero 3 phospho 1 inositol [periplasm]
   Genes: phoE or ompF or ompN or ompC

101. glycerophosphserine transport via diffusion extracellular to periplasm (G3PStex)
   Glycerophosphoserine [extra_organism] <=> Glycerophosphoserine [periplasm]
   Genes: phoE or ompF or ompN or ompC

102. glucose 6 phosphate transport via diffusion extracellular to periplasm (G6Ptex)
   D Glucose 6 phosphate [extra_organism] <=> D Glucose 6 phosphate [periplasm]
   Genes: phoE or ompF or ompN or ompC

103. D galactose 1 phosphate transport via diffusion extracellular to periplasm (GAL1Ptex)
   alpha D Galactose 1 phosphate [extra_organism] <=> alpha D Galactose 1 phosphate [periplasm]
   Genes: phoE or ompF or ompN or ompC

104. beta D galactose transport via diffusion extracellular to periplasm (GALBDtex)
   beta D Galactose [extra_organism] <=> beta D Galactose [periplasm]
   Genes: phoE or ompF or ompN or ompC

105. L galactonate transport via diffusion extracellular to periplasm (GALCTNLtex)
   L Galactonate [extra_organism] <=> L Galactonate [periplasm]
   Genes: ompC or ompN or ompF or phoE

106. D galactonate transport via diffusion extracellular to periplasm (GALCTNtex)
   D Galactonate [extra_organism] <=> D Galactonate [periplasm]
   Genes: phoE or ompF or ompN or ompC

107. D galactarte transport via diffusion extracellular to periplasm (GALCTtex)
   D Galactarate [extra_organism] <=> D Galactarate [periplasm]
   Genes: phoE or ompF or ompN or ompC

108. Galactitol transport via diffusion extracellular to periplasm (GALTtex)
   Galactitol [extra_organism] <=> Galactitol [periplasm]
   Genes: phoE or ompF or ompN or ompC

109. D galacturonate transport via diffusion extracellular to periplasm (GALURtex)
   D Galacturonate [extra_organism] <=> D Galacturonate [periplasm]
   Genes: phoE or ompF or ompN or ompC

110. D galactose transport via diffusion extracellular to periplasm (GALtex)
   D Galactose [extra_organism] <=> D Galactose [periplasm]
   Genes: phoE or ompF or ompN or ompC

111. D glucosamine 6 phosphate transport via diffusion extracellular to periplasm (GAMAN6Ptex)
   D Glucosamine 6 phosphate [extra_organism] <=> D Glucosamine 6 phosphate [periplasm]
   Genes: phoE or ompF or ompN or ompC

112. D glucosamine transport via diffusion extracellular to periplasm (GAMtex)
   D Glucosamine [extra_organism] <=> D Glucosamine [periplasm]
   Genes: phoE or ompF or ompN or ompC

113. gamma butyrobetaine transport via diffusion extracellular to periplasm (GBBTNtex)
   gamma butyrobetaine [extra_organism] <=> gamma butyrobetaine [periplasm]
   Genes: phoE or ompF or ompN or ompC

114. GDP transport via diffusion extracellular to periplasm (GDPtex)
   GDP [extra_organism] <=> GDP [periplasm]
   Genes: phoE or ompN or ompC or ompF

115. D gluconate transport via diffusion extracellular to periplasm (GLCNtex)
   D Gluconate [extra_organism] <=> D Gluconate [periplasm]
   Genes: phoE or ompF or ompN or ompC

116. D glucarate transport via diffusion extracellular to periplasm (GLCRtex)
   D Glucarate [extra_organism] <=> D Glucarate [periplasm]
   Genes: phoE or ompF or ompN or ompC

117. D glucuronate 1 phosphate transport via diffusion extracellular to periplasm (GLCUR1Ptex)
   D Glucuronate 1 phosphate [extra_organism] <=> D Glucuronate 1 phosphate [periplasm]
   Genes: phoE or ompF or ompN or ompC

118. D glucuronat transport via diffusion extracellular to periplasm (GLCURtex)
   D Glucuronate [extra_organism] <=> D Glucuronate [periplasm]
   Genes: phoE or ompF or ompN or ompC

119. glucose transport via diffusion extracellular to periplasm (GLCtex)
   D Glucose [extra_organism] <=> D Glucose [periplasm]
   Genes: phoE or ompF or ompN or ompC

120. L glutamine transport via diffusion extracellular to periplasm (GLNtex)
   L Glutamine [extra_organism] <=> L Glutamine [periplasm]
   Genes: ompF or ompN or ompC or phoE

121. L glutamate transport via diffusion extracellular to periplasm (GLUtex)
   L Glutamate [extra_organism] <=> L Glutamate [periplasm]
   Genes: phoE or ompF or ompN or ompC

122. Glyceraldehyde transport via diffusion extracellular to periplasm (GLYALDtex)
   D Glyceraldehyde [extra_organism] <=> D Glyceraldehyde [periplasm]
   Genes: phoE or ompF or ompN or ompC